Pathway figure: Simple feature construction method for predicting upstream/downstream signal flow in human protein-protein interaction networks
Paper: A simple feature construction method for predicting upstream/downstream signal flow in human protein-protein interaction networks. Suyu Mei, et al. Sci Rep. 2015;5:17983. PMC4673612, Figure 7
Candidate Homo sapiens genes, from OCR of the figure and alias matching: CCND1, TCF4, CDK6, CDH1, PIN1, SOX1, CDH2, WNT4, SFRP2, CTNNB1, JUP, AXIN2, WNT7A, CSNK1A1, WNT1, APC, BTRC, AKT1, DAB2, RYK, WNT2, ILK, WNT3A, ROR2, MAP3K4, DKK1, DIXDC1, PPP2CA, WNT3, PRKCG, PRKCA, RAC1, ARRB2, DAAM1, PRKCB, FZD4, CSNK1E, ARRB1, RHOA

Caption: The protein at the arrow start denotes the upstream protein and the protein at the arrow end denotes the downstream protein. For clarity, the predicted bi-directions and the undetermined directions are not drawn.
